(R)-pantothenate biosynthesis in Alkalilimnicola ehrlichii (strain ATCC BAA-1101 / DSM 17681 / MLHE-1)

Class: Cofactor biosynthesis

Sub-pathway: (R)-pantoate from 3-methyl-2-oxobutanoate
Step 1 of 2: 3-methyl-2-oxobutanoate hydroxymethyltransferase, gene panB (Mlg_0564), UniProt Q0AB69, EC 2.1.2.11
  (6R)-5,10-methylene-5,6,7,8-tetrahydrofolate + 3-methyl-2-oxobutanoate + H2O = 2-dehydropantoate + (6S)-5,6,7,8-tetrahydrofolate [RHEA:11824]
  Cofactors: Mg(2+)
  Location: Cytoplasm
  Evidence for the pathway: by sequence model

Sub-pathway: beta-alanine from L-aspartate
Step 1 of 1: Aspartate 1-decarboxylase, gene panD (Mlg_0566), UniProt Q0AB67, EC 4.1.1.11
  L-aspartate + H(+) = beta-alanine + CO2 [RHEA:19497]
  Cofactors: pyruvate
  Location: Cytoplasm
  Evidence for the pathway: by sequence model

Sub-pathway: (R)-pantothenate from (R)-pantoate and beta-alanine
Step 1 of 1: Pantothenate synthetase, gene panC (Mlg_0565), UniProt Q0AB68, EC 6.3.2.1
  (R)-pantoate + beta-alanine + ATP = (R)-pantothenate + AMP + diphosphate + H(+) [RHEA:10912]
  Location: Cytoplasm
  Evidence for the pathway: by sequence model
